A drug

Properties
Formula: C21H30N6O8
Exact mass: 494.2125
Mol weight: 494.50

Efficacy
Antiviral

Targets
HCV NS5B polymerase
Dengue virus RNA-dependent RNA polymerase

Pathways of the targets
Viral genome structure (ko03230)
Viral replication (ko03240)
Hepatitis C (ko05160)

This drug is Balapiravir (USAN/INN).
KEGG drug D09582

Classification
Antimicrobials > Antivirals > Genome replication inhibitor > HCV NS5A/NS5B inhibitor

Comment
Treatment of Dengue virus infection
Chemical structure group: DG03150

Cross-references
CAS: 690270-29-2
PubChem: 124490322
LigandBox: D09582
